Pentose phosphate pathway in Rhizobium etli (strain CIAT 652)

Class: Carbohydrate degradation

Sub-pathway: D-ribose 5-phosphate from D-ribulose 5-phosphate (non-oxidative stage)
Step 1 of 1: Ribose-5-phosphate isomerase A, gene rpiA (RHECIAT_CH0002471), UniProt B3PPZ4, EC 5.3.1.6
  aldehydo-D-ribose 5-phosphate = D-ribulose 5-phosphate [RHEA:14657]
  Evidence for the pathway: by sequence model

Sub-pathway: D-glyceraldehyde 3-phosphate and beta-D-fructose 6-phosphate from D-ribose 5-phosphate and D-xylulose 5-phosphate (non-oxidative stage)
Step 2 of 3: Transaldolase, gene tal (RHECIAT_CH0003939), UniProt B3Q0T5, EC 2.2.1.2
  D-sedoheptulose 7-phosphate + D-glyceraldehyde 3-phosphate = D-erythrose 4-phosphate + beta-D-fructose 6-phosphate [RHEA:17053]
  Location: Cytoplasm
  Function: Transaldolase involved in the non-oxidative phase in the pentose phosphate pathway. Catalyzes the reversible conversion of sedoheptulose-7-phosphate and D-glyceraldehyde 3-phosphate into erythrose-4-phosphate and beta-D-fructose 6-phosphate. Transaldolase is important for the balance of metabolites in the pentose-phosphate pathway.
  Evidence for the pathway: by sequence model
